Scheme of Amide Amino Acid Metabolism (Top), the Asp Family Pathway (Center), and the Pathway of Lys Catabolism (Bottom).Dashed arrows with minus signs represent end-product feedback inhibition loops
Increased Lysine Synthesis Coupled with a Knockout of Its Catabolism Synergistically Boosts Lysine Content and Also Transregulates the Metabolism of Other Amino Acids in Arabidopsis Seeds. Xiaohong Zhu, et al. Plant Cell. 2003 Apr;15(4):845-853. PMC152333, F1

Scheme of Amide Amino Acid Metabolism (Top), the Asp Family Pathway (Center), and the Pathway of Lys Catabolism (Bottom).Dashed arrows with minus signs represent end-product feedback inhibition loops. α-AASA, α-amino adipic semialdehyde; AAT, Asp aminotransferase; AS, Asn synthase; 3-ASA, 3-aspartic semialdehyde; ASN, asparaginase; AK, Asp kinase; CGS; cystathionine γ-synthase; DHPS, dihydrodipicolinate synthase; GOGAT, Glu synthase; HSD, homoserine dehydrogenase; α-KG, α-ketoglutarate; LKR, Lys-ketoglutarate reductase; SDH, saccharopine dehydrogenase. The broken arrow at bottom indicates several enzymatic steps leading to the production of acetyl-CoA.
